MNXR143227: Mannose inositol phosphorylceramide ceramide 2 24C phospholipase C

Reaction: Mannose inositol phosphorylceramide ceramide 2 24C (yeast specific) (MNXM12210) + 100 H2O (WATER) = 100 Ceramide 2 Phytosphingosinen C240 (MNXM2988) + 100 mannosylinositol-1-phosphate (MNXM61129)
Not balanced or not checked.
Compounds:
- Mannose inositol phosphorylceramide ceramide 2 24C (yeast specific) (MNXM12210; biggM:mipc224_SC)
- H2O (WATER; mnx:WATER), H2O, charge 0, SMILES [H]O[H]
- Ceramide 2 Phytosphingosinen C240 (MNXM2988; biggM:cer2_24)
- mannosylinositol-1-phosphate (MNXM61129; chebi:139147), C12H21O14P, charge -2, SMILES O=P([O-])([O-])O[C@@H]1[C@H](O)[C@H](O)[C@@H](O)[C@H](O)[C@H]1OC1O[C@H](CO)[C@@H](O)[C@H](O)[C@@H]1O

The same reaction in each source database:
- BiGG MIPC224PLC_SC (Mannose inositol phosphorylceramide ceramide 2 24C phospholipase C): H+ + Ceramide 2  Phytosphingosinen C240  C42H85NO4 + Mannose 1D myo Inositol 1 phosphate C12H21O14P1 = H2O H2O + 0.01 Mannose inositol phosphorylceramide  ceramide 2  24C   yeast specific C5400H10500N100O1700P100
